Reaction: 1-9,12-octadecadienoyl-2-6,9,12-octadecatrienoyl-sn-glycerol-3-phosphate + choline = Phosphatidylcholine(18:2(9Z,12Z)/18:3(6Z,9Z,12Z)) + H2O
Not balanced or not checked.
Compounds:
- 1-9,12-octadecadienoyl-2-6,9,12-octadecatrienoyl-sn-glycerol-3-phosphate (MNXM1093567; biggM:pa182n6183n6)
- choline (MNXM90; chebi:15354), C5H14NO, charge 1, SMILES C[N+](C)(C)CCO
- Phosphatidylcholine(18:2(9Z,12Z)/18:3(6Z,9Z,12Z)) (MNXM1093784; biggM:pc182n6183n6)
- H2O (WATER; mnx:WATER), H2O, charge 0, SMILES [H]O[H]

The same reaction in each source database:
- BiGG: Choline C5H14NO + H+ + 1-9,12-octadecadienoyl-2-6,9,12-octadecatrienoyl-sn-glycerol-3-phosphate = H2O H2O + Phosphatidylcholine(18:2(9Z,12Z)/18:3(6Z,9Z,12Z))

Names: Phospholipase D (18:2(9Z,12Z)/18:3(6Z,9Z,12Z)) (phosphatidylcholine)

Source identifiers: BiGG PLDPC_LNA_GLNA_c
MetaNetX MNXR162129
